# SamR - Xanthomonadales

Organism: Xanthomonadales
Source: RegPrecise 3
Regulator type: Transcription factor
Regulation mode: repressor
Genomes: Xylella fastidiosa 9a5c (6 genes); Xanthomonas campestris pv. campestris str. ATCC 33913 (8 genes); Stenotrophomonas maltophilia K279a (8 genes); Xanthomonas axonopodis pv. citri str. 306 (8 genes)
Most common sites: ATGCATTCATCGCGATGAAGCGAT, ATCTTTTCATCCGAATTAAGGGAT, ATCTCCATATCGCGATATAGAGAT, ATCTTTCCATCCGCATGAAGAGAT, ATCTTTCTATCCGTATGGAGAGAT, ATCGCTATATCTGGATGAAGCGAT

Regulated gene orthologs, most conserved first:
- metX2 (Homoserine O-acetyltransferase (EC 2.3.1.31)): 4 of 4 genomes (XF0863, XCC2857, Smlt3635, XAC3040)
- metB (Cystathionine gamma-synthase (EC 2.5.1.48)): 4 of 4 genomes (XF0864, XCC2856, Smlt3634, XAC3039)
- metF2 (5,10-methylenetetrahydrofolate reductase (EC 1.5.1.20)): 4 of 4 genomes (XF1121, XCC0739, Smlt0767, XAC0791)
- metK (S-adenosylmethionine synthetase (EC 2.5.1.6)): 4 of 4 genomes (XF0392, XCC0761, Smlt0780, XAC0813)
- samR (Transcriptional regulator of methionine metabolism, ArsR family): 4 of 4 genomes (XF1617, XCC1513, Smlt3175, XAC1561)
- metH2 (5-methyltetrahydrofolate--homocysteine methyltransferase (EC 2.1.1.13)): 3 of 4 genomes (XCC1512, Smlt3176, XAC1560)
- metH1 (5-methyltetrahydrofolate--homocysteine methyltransferase (EC 2.1.1.13)): 3 of 4 genomes (XCC1511, Smlt3177, XAC1559)
- hom (Homoserine dehydrogenase (EC 1.1.1.3)): 3 of 4 genomes (XCC2855, Smlt3633, XAC3038)
- metE (5-methyltetrahydropteroyltriglutamate--homocysteine methyltransferase (EC 2.1.1.14)): 1 of 4 genomes (XF2272)

Biological process: Methionine metabolism
Effector: S-adenosylmethionine
Regulator family: ArsR
